Organism: not recorded

Reactions catalysed
Phenylpyruvic acid <=> Enol-phenylpyruvate
4-Hydroxyphenylpyruvic acid <=> 2-Hydroxy-3-(4-hydroxyphenyl)propenoic acid

Enzyme or complex: Phenylpyruvate tautomerase (Macrophage migration inhibitory factor, mif, UniProt Q0ZBR7)